Possible Homo sapiens genes, matched automatically to the figure's text: PHGDH, OGA, OGT, PC
Possible Mus musculus genes, matched automatically to the figure's text: Sbp, Phgdh, Oga, Ogt, pc, cac

Caption: Schematic depicting metabolic fate of uniformly labeled glucose ([U-13C6]-glucose) into glycolysis, the pentose phosphate pathway (PPP), serine biosynthesis pathway (SBP) and the Citric Acid Cycle (CAC). Closed and open circles represent 13C-labeled and 12C-labeled carbons respectively.
Paper: Mitochondrial Pyruvate Carriers are Required for Myocardial Stress Adaptation. Yuan Zhang, et al. Nat Metab. ;2(11):1248-1264. PMC8015649, F3
Pathway figure: Mitochondrial Pyruvate Carriers are Required for Myocardial Stress Adaptation
